AGPAT3: innate immunity interactions
Curated in InnateDB. Organism: Homo sapiens.

APP physically associates with AGPAT3 (physical association). protein array, PMID 21832049